2-epi-Valiolone
KEGG compound C21282
Also called: (2S,3S,4S,5S)-2,3,4,5-Tetrahydroxy-5-(hydroxymethyl)cyclohexan-1-one

## Reactions
  Sedoheptulose 7-phosphate <=> 2-epi-Valiolone + Orthophosphate (R11327, EC 4.2.3.155)
